A glycan

[Properties]
- Mass: 2320.1
- Composition: (Gal)2 (GalNAc)1 (GlcNAc)3 (Neu5Ac)4

Name of this glycan: (Gal)2 (GalNAc)1 (GlcNAc)3 (Neu5Ac)4
KEGG glycan G03941

[Cross-references]
- CCSD
- GlyTouCan: G02244ID
- JCGGDB: JCGG-STR010577
